OptFlux repository model iFap484: Copper
Organism: Faecalibacterium prausnitzii
3 reactions and 5 genes.

1. Copper (Cu +1) ABC transporter (periplasm) (CU1abcpp), EC 3.6.3.54
   ATP_C10H16N5O13P3 [cytosol] + H2O_H2O [cytosol] + Cu+_Cu [cytosol] => ADP_C10H15N5O10P2 [cytosol] + H+ [cytosol] + Phosphate_H3O4P [cytosol] + Cu+_Cu [extraorganism]
   Genes: FAEPRAA2165_01523

2. Copper (Cu+2) ABC transporter (periplasm) (CU2abcpp), EC 3.6.3, 3.6.3.4
   ATP_C10H16N5O13P3 [cytosol] + H2O_H2O [cytosol] + Cu2+_Cu [cytosol] => ADP_C10H15N5O10P2 [cytosol] + H+ [cytosol] + Phosphate_H3O4P [cytosol] + Cu2+_Cu [extraorganism]
   Genes: FAEPRAA2165_00119 and FAEPRAA2165_03256

3. copper transport in via permease (no H+) (CU2tpp)
   Cu2+_Cu [extraorganism] => Cu2+_Cu [cytosol]
   Genes: FAEPRAA2165_00777 and FAEPRAA2165_02238